Relations of Homo sapiens L-threonine zwitterion in HumanCyc, through Pathway Commons
Pathway Commons derived these pairs by rule from the database's reactions. Any PMIDs belong to those reactions, and may not test the pair.

L-threonine zwitterion is used to produce 2-aminobut-2-enoate; L-threonyl-AMP(1-).